zinc finger HIT domain-containing protein 1
KEGG ortholog K11663
Symbol: ZNHIT1, VPS71

Pathways:
  ATP-dependent chromatin remodeling (map03082)

Functional classification:
  KEGG Orthology (KO) > Brite Hierarchies > Protein families: genetic information processing > Chromosome and associated proteins
  Chromosome and associated proteins > Eukaryotic type > Chromatin remodeling factors > SRCAP complex
  Chromosome and associated proteins > Eukaryotic type > Chromatin remodeling factors > SWR1 complex

Genes in model organisms:
  Homo sapiens (human): ZNHIT1
  Mus musculus (house mouse): Znhit1
  Drosophila melanogaster (fruit fly): CG31917
  Caenorhabditis elegans (nematode): zhit-1
  Saccharomyces cerevisiae (budding yeast): VPS71
  Arabidopsis thaliana (thale cress): SEF
  Rattus norvegicus (rat): Znhit1
  Danio rerio (zebrafish): znhit1
  Schizosaccharomyces pombe (fission yeast): vps71
  Oryza sativa japonica (Japanese rice): 4332920

References:
  Cai Y et al. The mammalian YL1 protein is a shared subunit of the TRRAP/TIP60 histone acetyltransferase and SRCAP complexes. J Biol Chem 280:13665-70 (2005) doi:10.1074/jbc.M500001200
  Wang J et al. A zinc finger HIT domain-containing protein, ZNHIT-1, interacts with orphan nuclear hormone receptor Rev-erbbeta and removes Rev-erbbeta-induced inhibition of apoCIII transcription. FEBS J 274:5370-81 (2007) doi:10.1111/j.1742-4658.2007.06062.x
